Reaction: 1,2-Diacyl-sn-glycerol(14:0/20:5(5Z,8Z,11Z,14Z,17Z)) + hexadecanoyl-CoA = Triacylglycerol (14:0/20:5(5Z,8Z,11Z,14Z,17Z)/16:0) + CoA
Not balanced or not checked.

The same reaction in each source database:
- BiGG: Coenzyme A + Triacylglycerol (14:0/20:5(5Z,8Z,11Z,14Z,17Z)/16:0) = Palmitoyl-CoA (n-C16:0CoA) + 1,2-Diacyl-sn-glycerol(14:0/20:5(5Z,8Z,11Z,14Z,17Z))

Names: Acyl-CoA: diacylglycerol acyltransferase (14:0/20:5(5Z,8Z,11Z,14Z,17Z)/16:0)

Source identifiers: BiGG ACOADAGAT_MYRS_EPA_PALM_c
MetaNetX MNXR154303
